Source: MiMeDB, the Microbial Metabolites Database

## Reactions (main precursor => main product)
gamma-Aminobutyric acid => L-Glutamic acid; enzyme: 4-aminobutyrate aminotransferase; type: 4-aminobutyrate transaminase, reversible, mitochondrial; found in 1 microbe; source KEGG; VMH

Subsystem: Glutamate metabolism